cucurbitadienol,[reduced NADPH---hemoprotein reductase]:oxygen oxidoreductase (11-oxocucurbitadienol forming)
KEGG reaction R12007

Equation
Cucurbitadienol + 2 [Reduced NADPH---hemoprotein reductase] + 2 Oxygen <=> 11-Oxocucurbitadienol + 2 [Oxidized NADPH---hemoprotein reductase] + 3 H2O

Compounds
* H2O (C00001, H2O)
* Oxygen (C00007, O2)
* [Reduced NADPH---hemoprotein reductase] (C03024)
* [Oxidized NADPH---hemoprotein reductase] (C03161)
* Cucurbitadienol (C19819, C30H50O)
* 11-Oxocucurbitadienol (C21841, C30H48O2)

Substrate-product pairs
* Cucurbitadienol / 11-Oxocucurbitadienol (RC03494)

Pathways
* Biosynthesis of various alkaloids (map00996)
* Biosynthesis of secondary metabolites (map01110)

Enzymes
* cucurbitadienol 11-hydroxylase (EC 1.14.14.71)

Orthologs
* cucurbitadienol 11-hydroxylase / 11-oxocucurbitadienol 20-hydroxylase (CYP87D18_20, K25060)

Comment
* two-step reaction (see R12008+R12009)

Cross-references
* RHEA: 55511
